# PerR - Staphylococcaceae

Organism: Staphylococcaceae
Source: RegPrecise 3
Regulator type: Transcription factor
Regulation mode: repressor
Genomes: Staphylococcus aureus subsp. aureus N315 (17 genes); Staphylococcus epidermidis ATCC 12228 (11 genes); Staphylococcus haemolyticus JCSC1435 (17 genes); Staphylococcus saprophyticus subsp. saprophyticus ATCC 15305 (14 genes); Staphylococcus carnosus subsp. carnosus TM300 (14 genes); Macrococcus caseolyticus JCSC5402 (14 genes); Staphylococcus capitis SK14 (15 genes)
Most common sites: TTAGAATTATTATAA, TTAAAATTATTATAA, TTAAAATGATTATAA, TAATAATTATTATTA, TAAGAATGATTTTAA, TTAGAATAATTATTA

Regulated gene orthologs, most conserved first:
- sufB (hypothetical protein): 7 of 7 genomes (SA0778, SE0610, SH2035, SSP1857, Sca_0462, MCCL_0546, STACA0001_0208)
- ahpC (alkyl hydroperoxide reductase subunit C): 7 of 7 genomes (SA0366, SE2357, SH2592, SSP2333, Sca_0039, MCCL_0098, STACA0001_1447)
- ahpF (alkyl hydroperoxide reductase subunit F): 7 of 7 genomes (SA0365, SE2358, SH2593, SSP2334, Sca_0038, MCCL_0099, STACA0001_1446)
- dps (metalloregulation DNA-binding stress protein): 7 of 7 genomes (SA1941, SE1738, SH0895, SSP0745, Sca_1644, MCCL_1798, STACA0001_0845)
- fur (iron uptake regulatory protein Fur): 7 of 7 genomes (SA1329, SE1182, SH1418, SSP1254, Sca_1124, MCCL_1147, STACA0001_1739)
- perR (peroxide-responsive repressor PerR): 7 of 7 genomes (SA1678, SE1545, SH1102, SSP0932, Sca_1434, MCCL_1591, STACA0001_1914)
- sufC (hypothetical protein): 7 of 7 genomes (SA0774, SE0606, SH2039, SSP1861, Sca_0458, MCCL_0542, STACA0001_0212)
- sufD (hypothetical protein): 7 of 7 genomes (SA0775, SE0607, SH2038, SSP1860, Sca_0459, MCCL_0543, STACA0001_0211)
- sufS (hypothetical protein): 7 of 7 genomes (SA0776, SE0608, SH2037, SSP1859, Sca_0460, MCCL_0544, STACA0001_0210)
- nifU (hypothetical protein): 7 of 7 genomes (SA0777, SE0609, SH2036, SSP1858, Sca_0461, MCCL_0545, STACA0001_0209)
- hemE (uroporphyrinogen-III decarboxylase): 6 of 7 genomes (SA1652, SH1128, SSP0965, Sca_1408, MCCL_1550, STACA0001_0695)
- hemH (ferrochelatase): 6 of 7 genomes (SA1651, SH1129, SSP0966, Sca_1407, MCCL_1549, STACA0001_0694)
- katA (catalase): 6 of 7 genomes (SA1170, SH1573, SSP1432, Sca_2336, MCCL_0056, STACA0001_1577)
- hemY (protoporphyrinogen oxidase): 5 of 7 genomes (SA1650, SH1130, SSP0967, Sca_1406, MCCL_1548)
- ftnA (ferritin): 4 of 7 genomes (SA1709, SE1578, SH1060, STACA0001_1946)
- bcp (bacterioferritin comigratory protein): 2 of 7 genomes (SA1680, SH1098)
- SA1679 (putative phosphoglycerate dehydrogenase): 2 of 7 genomes (SA1679, SH1099)
- hemG (protoporphyrinogen oxidase): 1 of 7 genomes (STACA0001_0693)

Biological process: Oxidative stress response
Effector: Hydrogen peroxide; Manganese ion, (Mn2+); Iron ion, (Fe2+)
Regulator family: FUR
